Reactions and enzymes of one metabolic pathway
1. L-phenylalanine + ATP + gramicidin-S synthetase = D-phenylalanyl-[gramicidin-S synthetase] + AMP + diphosphate
   enzyme: no enzyme assigned
   note: natural substrates, protein
   ids: MetaCyc RXN-9676
2. D-phenylalanyl-[gramicidin-S synthetase] + L-proline + L-valine + L-ornithine + L-leucine + ATP = D-phenylalanyl-L-prolyl-L-valyl-L-ornithyl-L-leucyl-[NRPS-pcp] + AMP + diphosphate + H+
   enzyme: no enzyme assigned
   note: natural substrates, protein
   ids: MetaCyc RXN-9677
3. D-phenylalanyl-L-prolyl-L-valyl-L-ornithyl-L-leucyl-[NRPS-pcp] = gramicidin S + gramicidin-S synthetase + H+
   enzyme: no enzyme assigned
   note: natural substrates, protein
   ids: MetaCyc RXN-9678
Gene names in square brackets are Swiss-Prot proteins with that EC number.

Pathway: gramicidin S biosynthesis (MetaCyc pathway; reactions matched in BKMS-react)